Pathway: glycolysis
Organism: Shouchella clausii (strain KSM-K16) (Alkalihalobacillus clausii)

Class: Carbohydrate degradation

Sub-pathway: D-glyceraldehyde 3-phosphate and glycerone phosphate from D-glucose
Step 2 of 4: Glucose-6-phosphate isomerase, gene pgi (ABC2906), UniProt Q5WDX0, EC 5.3.1.9
  alpha-D-glucose 6-phosphate = beta-D-fructose 6-phosphate [RHEA:11816]
  Location: Cytoplasm
  Function: Catalyzes the reversible isomerization of glucose-6-phosphate to fructose-6-phosphate.
  Evidence for the pathway: by sequence model
Step 3 of 4: ATP-dependent 6-phosphofructokinase, gene pfkA (ABC2719), UniProt Q5WEF6, EC 2.7.1.11
  beta-D-fructose 6-phosphate + ATP = beta-D-fructose 1,6-bisphosphate + ADP + H(+) [RHEA:16109]
  Cofactors: Mg(2+)
  Regulation: Allosterically activated by ADP and other diphosphonucleosides, and allosterically inhibited by phosphoenolpyruvate.
  Location: Cytoplasm
  Evidence for the pathway: by sequence model

Sub-pathway: D-glyceraldehyde 3-phosphate from glycerone phosphate
Step 1 of 1: Triosephosphate isomerase, gene tpiA (ABC3019), UniProt Q5WDK7, EC 5.3.1.1
  D-glyceraldehyde 3-phosphate = dihydroxyacetone phosphate [RHEA:18585]
  Location: Cytoplasm
  Function: Involved in the gluconeogenesis. Catalyzes stereospecifically the conversion of dihydroxyacetone phosphate (DHAP) to D-glyceraldehyde-3-phosphate (G3P).
  Evidence for the pathway: by sequence model

Sub-pathway: pyruvate from D-glyceraldehyde 3-phosphate
Step 2 of 5: Phosphoglycerate kinase, gene pgk (ABC3020), UniProt Q5WDK6, EC 2.7.2.3
  (2R)-3-phosphoglycerate + ATP = (2R)-3-phospho-glyceroyl phosphate + ADP [RHEA:14801]
  Location: Cytoplasm
  Evidence for the pathway: by sequence model
Step 3 of 5: 2,3-bisphosphoglycerate-independent phosphoglycerate mutase, gene gpmI (ABC3018), UniProt Q5WDK8, EC 5.4.2.12
  (2R)-2-phosphoglycerate = (2R)-3-phosphoglycerate [RHEA:15901]
  Cofactors: Mn(2+)
  Evidence for the pathway: by sequence model
Step 4 of 5: Enolase, gene eno (ABC3017), UniProt Q5WDK9, EC 4.2.1.11
  (2R)-2-phosphoglycerate = phosphoenolpyruvate + H2O [RHEA:10164]
  Cofactors: Mg(2+)
  Location: Cytoplasm. Secreted. Cell surface
  Function: Catalyzes the reversible conversion of 2-phosphoglycerate (2-PG) into phosphoenolpyruvate (PEP). It is essential for the degradation of carbohydrates via glycolysis.
  Evidence for the pathway: by sequence model
